# 5'-Dephospho-RNA 3'-mononucleotide
KEGG compound C04239

Properties
  Formula: C10H18O13P2R2(C5H8O6PR)n

Cross-references
  PubChem: 6907
